Relations of Homo sapiens CEPT1 in PathBank, through Pathway Commons
These relations were computed from reaction records, so a cited paper may support only one of the underlying steps.

CEPT1 catalyses a step that follows the step catalysed by LPIN1 [PMID 10191259, 10893425, 12216837, 12221122, 17132865, 17158099 and 1 more].